Regulon: LiuR regulon
Species: Ralstonia metallidurans CH34
Database: RegPrecise 3
Biological process: Branched-chain amino acid degradation
Regulator family: MerR
Regulator locus tag: Rmet_0102
Regulog: LiuR - Ralstonia
Regulator type: Transcription factor
Size: 17 genes in 5 operons
Method: comparative genomics reconstruction; positions are relative to the first gene's start codon

Regulated operons:
- Rmet_0101. Sites: ATTGACGTTAACGTTAGC at -56 (score 6.2); GTTAACGTTAGCGTCAAG at -50 (score 4.8). Genes: Rmet_0101: Metallo-beta-lactamase family protein.
- paaH. Site: ATTGACGTTAACGTAAAC at -44 (score 6.6). Genes: paaH (Rmet_0531): 3-hydroxyacyl-CoA dehydrogenase.
- liuA-aceK-cah-ivdA-Rmet_0107-ivdC-Rmet_0109-Rmet_0110-Rmet_0111-Rmet_0112-liuC. Sites: ATTGACGTTTACGTAAAC at -87 (score 6.6); GTTTACGTAAACGTCAAT at -81 (score 5.3). Genes: liuA (Rmet_0103): Isovaleryl-CoA dehydrogenase (EC 1.3.99.10); Butyryl-CoA dehydrogenase (EC 1.3.99.2); aceK (Rmet_0104): Isocitrate dehydrogenase phosphatase (EC 2.7.11.5)/kinase (EC 3.1.3.-); cah (Rmet_0105): Carbonic anhydrase (EC 4.2.1.1); ivdA (Rmet_0106): Acetyl-CoA C-acyltransferase (EC 2.3.1.16); Rmet_0107: Dehydrogenases with different specificities (related to short-chain alcohol dehydrogenases); ivdC (Rmet_0108): Isovaleryl-CoA dehydrogenase (EC 1.3.99.10); Butyryl-CoA dehydrogenase (EC 1.3.99.2); Rmet_0109: 2-Hydroxychromene-2-carboxylate isomerase; Rmet_0110: Putative phosphatase YieH; Rmet_0111: hypothetical protein; Rmet_0112: Dienelactone hydrolase or related enzyme; liuC (Rmet_0113): Methylglutaconyl-CoA hydratase (EC 4.2.1.18).
- liuR. Sites: CTTGACGCTAACGTTAAC at -100 (score 6.2); GCTAACGTTAACGTCAAT at -94 (score 5.1). Genes: liuR (Rmet_0102): Transcriptional regulator, MerR family.
- mcm-hit-paaH1. Sites: CCTTACGTTAACGTAAAC at -104 (score 5.7); GTTAACGTAAACGTCATA at -98 (score 4.5). Genes: mcm (Rmet_0210): Methylmalonyl-CoA mutase (EC 5.4.99.2); hit (Rmet_0211): Bis(5'-nucleosyl)-tetraphosphatase (asymmetrical) (EC 3.6.1.17); paaH1 (Rmet_0212): 3-hydroxybutyryl-CoA dehydrogenase (EC 1.1.1.157).
